Relations of Saccharomyces cerevisiae primary alcohol in KEGG, through Pathway Commons
These relations were computed from reaction records, so a cited paper may support only one of the underlying steps.

primary alcohol is produced from aldehyde.
primary alcohol is used to produce aldehyde.